Negative regulation of (G alpha s GDP-GTP exchange signaling) ( GPCR signaling (cholera toxin) )

Organism: Homo sapiens
Source: INOH (Pathway Commons 12) P83

Evidence (PubMed): 14734786

Steps:

Reaction 1: Hydrolysis
Inputs: GTP
Outputs: GDP
Takes place in: plasma membrane (extrinsic to internal side of plasma membrane)
Catalyst: G alpha s [integral component of plasma membrane]
Regulated by: RGS
Where:
  RGS: any of RGS1, RGS17, RGS20, RGS12, RGS13, RGS16, RGS5, RGS3, RGS19, RGS8, RGS4, RGS14, RGS9, RGS2, RGS10, RGS11, RGS18, RGS7, RGS6
  G alpha s: any of GNAS
Evidence (PubMed): 11604548

Genes (20): GNAS, RGS1, RGS10, RGS11, RGS12, RGS13, RGS14, RGS16, RGS17, RGS18, RGS19, RGS2, RGS20, RGS3, RGS4, RGS5, RGS6, RGS7, RGS8, RGS9